Inhibitors of the glycolytic pathway
Teaching the basics of cancer metabolism: Developing antitumor strategies by exploiting the differences between normal and cancer cell metabolism. Balaraman Kalyanaraman. Redox Biol. 2017 Aug;12:833-842. PMC5406543, F13

Inhibitors of the glycolytic pathway. (Modified; reprinted by permission from Macmillan Publishers Ltd: Oncogene (Pelicano H et al. Ongogene 25:4633-46, 2006), copyright (2006) .)

Automatic matches of the figure's words to Homo sapiens gene names (unchecked): RPRD1B, G6PD, UBL4A, GAPDH, GAPDHP44, ATP8A2
